Automatic matches of the figure's words to Homo sapiens gene names (unchecked): PPARG, ADRB2, NOS2

Caption: PPI is related to adipocytokine signaling. Involvement of unique genes in adipose tissue-specific signaling pathway and the representing nodes are highlighted in yellow
Paper: Unlocking Prognostic Genes and Multi-Targeted Therapeutic Bioactives from Herbal Medicines to Combat Cancer-Associated Cachexia: A Transcriptomics and Network Pharmacology Approach. Subramanian Muthamil, et al. Int J Mol Sci. 2024 Jan;25(1). PMC10778733, F7
Pathway figure: PPI is related to adipocytokine signaling
